Kinetic measurements of one enzymatic reaction
Rhodococcus erythropolis: NDMA-dependent alcohol dehydrogenase (EC 1.1.99.36), P81747. Source: Nicotinoprotein (NADH-containing) alcohol dehydrogenase from Rhodococcus erythropolis DSM 1069: an efficient catalyst for coenzyme-independent oxidation of a broad spectrum of alcohols and the interconversion of alcohols and aldehydes (PMID 10784035).
  forward direction; rate law Allosteric feedback inhibition; pH 7, 20 °C; Vmax 7.5e-05 mol s^-1 g^-1, concentration(Veratryl alcohol) 0.001 M, Vmax/Km(Methylglyoxal) 23.33 s^-1 g^-1, Km(Methylglyoxal) 0.0032 M, Ki(Methylglyoxal) 0.0052 M

Reaction: Methylglyoxal + Veratryl alcohol <-> Hydroxyacetone + Veratraldehyde (SABIO-RK)